iETEC_1333: Glycolysis/Gluconeogenesis
Organism: Escherichia coli ETEC H10407
22 reactions and 32 genes.

reaction | equation | compartment | EC | gene rule | PMID
ENO: Enolase | D-Glycerate 2-phosphate <-> H2O + Phosphoenolpyruvate | cytosol | 4.2.1.11 | ETEC_2971 | -
PYK: Pyruvate kinase | ADP + H+ + Phosphoenolpyruvate -> ATP + Pyruvate | cytosol | 2.7.1.40 | ETEC_1887 or ETEC_1709 | -
PDH: Pyruvate dehydrogenase | CoA + NAD+ + Pyruvate -> Acetyl-CoA + CO2 + NADH | cytosol | 1.8.1.4, 1.2.1.51, 1.2.4.1, 2.3.1.12 | ETEC_0110 and ETEC_0111 and ETEC_0112 | -
PPS: Phosphoenolpyruvate synthase | ATP + H2O + Pyruvate -> AMP + 2 H+ + Phosphoenolpyruvate + Phosphate | cytosol | 2.7.9.2 | ETEC_1735 | -
G1PPpp: Glucose-1-phosphatase | D-Glucose 1-phosphate + H2O -> D-Glucose + Phosphate | periplasm | 3.1.3.10 | ETEC_1071 | -
PGM: Phosphoglycerate mutase | D-Glycerate 2-phosphate <-> 3-Phospho-D-glycerate | cytosol | 5.4.2.1, 5.4.2.11, 5.4.2.12 | ETEC_3855 or ETEC_4750 or ETEC_0759 | -
PGK: Phosphoglycerate kinase | 3-Phospho-D-glycerate + ATP <-> 3-Phospho-D-glyceroyl phosphate + ADP | cytosol | 2.7.2.3 | ETEC_3118 | -
GAPD: Glyceraldehyde-3-phosphate dehydrogenase | Glyceraldehyde 3-phosphate + NAD+ + Phosphate <-> 3-Phospho-D-glyceroyl phosphate + H+ + NADH | cytosol | 1.2.1.12, 1.2.1.59 | ETEC_1811 | -
F6PA: Fructose 6-phosphate aldolase | D-Fructose 6-phosphate <-> Dihydroxyacetone + Glyceraldehyde 3-phosphate | cytosol | 4.1.2 | ETEC_0892 or ETEC_4215 | -
FBA: Fructose-bisphosphate aldolase | D-Fructose 1,6-bisphosphate <-> Dihydroxyacetone phosphate + Glyceraldehyde 3-phosphate | cytosol | 4.1.2.13 | ETEC_2236 or ETEC_1805 or ETEC_3117 | -
TPI: Triose-phosphate isomerase | Dihydroxyacetone phosphate <-> Glyceraldehyde 3-phosphate | cytosol | 5.3.1.1 | ETEC_4188 | -
FBP: Fructose-bisphosphatase | D-Fructose 1,6-bisphosphate + H2O -> D-Fructose 6-phosphate + Phosphate | cytosol | 3.1.3.11 | ETEC_4194 or ETEC_4580 or ETEC_3123 | -
PFK: Phosphofructokinase | ATP + D-Fructose 6-phosphate -> ADP + D-Fructose 1,6-bisphosphate + H+ | cytosol | 2.7.1.11 | ETEC_4185 or ETEC_1755 | -
PGI: Glucose-6-phosphate isomerase | D-Glucose 6-phosphate <-> D-Fructose 6-phosphate | cytosol | 5.3.1.9 | ETEC_4280 | -
G6PP: Glucose-6-phosphate phosphatase | D-Glucose 6-phosphate + H2O -> D-Glucose + Phosphate | cytosol | 3.1.3.9, 3.1.3.58 | ETEC_0889 | -
HEX1: Hexokinase (D-glucose:ATP) | ATP + D-Glucose -> ADP + D-Glucose 6-phosphate + H+ | cytosol | 2.7.1.1, 2.7.1.2 | ETEC_2507 | -
GLBRAN2: 1,4-alpha-glucan branching enzyme (glycogen -> bglycogen) | Glycogen -> Branching glycogen | cytosol | 2.4.1.18 | ETEC_3681 | -
GLCP2: Glycogen phosphorylase | Branching glycogen + Phosphate -> D-Glucose 1-phosphate | cytosol | 2.4.1.1 | ETEC_3667 | -
GLGC: Glucose-1-phosphate adenylyltransferase | ATP + D-Glucose 1-phosphate + H+ -> ADPglucose + Diphosphate | cytosol | 2.7.7.27 | ETEC_3679 | -
GLCS1: Glycogen synthase (ADPGlc) | ADPglucose -> ADP + Glycogen + H+ | cytosol | 2.4.1.21 | ETEC_3678 | -
GLCP: Glycogen phosphorylase | Glycogen + Phosphate -> D-Glucose 1-phosphate | cytosol | - | ETEC_3667 | -
GLDBRAN2: Glycogen debranching enzyme (bglycogen -> glycogen) | Branching glycogen -> Glycogen | cytosol | 2.4.1.18 | ETEC_3680 | -